A compound

[Properties]
  Formula: C24H32N2
  Exact mass: 348.2565
  Mol weight: 348.52

[Classification]
  Narcotics and psychotropics in Japan [br08308.html] > Narcotics by Cabinet Order Article 1 (163 substances)

This compound is 1-Cyclohexyl-4-(1,2-diphenylethyl)piperazine.
KEGG compound C22728
Also called: MT-45

[Cross-references]
  CAS: 52694-55-0
  PubChem: 497620083
